monorden
Mus musculus, Comparative Toxicogenomics Database, MeSH C035359

Effects on cell and tissue processes:
- monorden promotes the reaction [APP protein modified form results in increased cellular response to DNA damage stimulus], in Cerebrum, Blood Vessels, Endothelial Cells, Cells, Cultured (PMID 21520056)
- monorden promotes the reaction [APP protein modified form results in decreased telomerase activity], in Cerebrum, Blood Vessels, Endothelial Cells, Cells, Cultured (PMID 21520056)
